Candidate Homo sapiens genes, from OCR of the figure and alias matching: PLCG1, FOS, CSF1, CSF1R, PLCG2

Caption: M-CSF induces the generation of DAG, which is required for c-Fos expression during osteoclastogenesis. DGKζ deficiency induces DAG accumulation leading to higher c-Fos levels in response to M-CSF stimulation. The end result is a net increase in osteoclastogenesis.
Paper: Diacylglycerol kinase ζ (DGKζ) is a critical regulator of bone homeostasis via modulation of c-Fos levels in osteoclasts. Ali Zamani, et al. J Bone Miner Res. ;30(10):1852-1863. PMC4580562, F7
Pathway figure: Diacylglycerol kinase ζ (DGKζ) is a critical regulator of bone homeostasis via modulation of c-Fos levels in osteoclasts
